Glioma
KEGG reference pathway map05214
Class: Human Diseases > Cancer: specific types

Gliomas are the most common of the primary brain tumors and account for more than 40% of all central nervous system neoplasms. Gliomas include tumours that are composed predominantly of astrocytes (astrocytomas), oligodendrocytes (oligodendrogliomas), mixtures of various glial cells (for example,oligoastrocytomas) and ependymal cells (ependymomas). The most malignant form of infiltrating astrocytoma - glioblastoma multiforme (GBM) - is one of the most aggressive human cancers. GBM may develop de novo (primary glioblastoma) or by progression from low-grade or anaplastic astrocytoma (secondary glioblastoma). Primary glioblastomas develop in older patients and typically show genetic alterations (EGFR amplification, p16/INK4a deletion, and PTEN mutations) at frequencies of 24-34%. Secondary glioblastomas develop in younger patients and frequently show overexpression of PDGF and CDK4 as well as p53 mutations (65%) and loss of Rb playing major roles in such transformations. Loss of PTEN has been implicated in both pathways, although it is much more common in the pathogenesis of primary GBM.

## Interactions and regulation
Key: -> activation, -| inhibition, => induced expression, =| repressed expression, --- binding, -+- dissociation, ..> indirect effect, -/- lost interaction, ... state change.
EGF -> EGFR
EGFR -> PLCG1/PLCG2; SHC1 group (SHC1, SHC2, SHC3, SHC4) (phosphorylation)
EGFR -> PIK3CA_B_D/PIK3R1_2_3
PLCG1/PLCG2 -> D-myo-Inositol 1,4,5-trisphosphate; Diacylglycerol
Diacylglycerol -> PRKCA/PRKCB/PRKCG
PRKCA/PRKCB/PRKCG -> HRAS/KRAS/NRAS (indirect effect)
HRAS/KRAS/NRAS -> BRAF/RAF1/ARAF; PIK3CA_B_D/PIK3R1_2_3
PIK3CA_B_D/PIK3R1_2_3 -> Phosphatidylinositol-3,4,5-trisphosphate
Phosphatidylinositol-3,4,5-trisphosphate -> AKT
AKT -> MTOR (phosphorylation)
BRAF/RAF1/ARAF -> MAP2K1/MAP2K2 (phosphorylation)
MAP2K1/MAP2K2 -> ERK (phosphorylation)
SHC1 group -> GRB2
GRB2 -> SOS
SOS -> HRAS/KRAS/NRAS
TGFA -> EGFR
PDGFA/PDGFB -> PDGFRA/PDGFRB
PDGFRA/PDGFRB -> PLCG1/PLCG2; SHC1 group (phosphorylation)
PDGFRA/PDGFRB -> PIK3CA_B_D/PIK3R1_2_3
IGF1 -> IGF1R
IGF1R -> PLCG1/PLCG2; SHC1 group (phosphorylation)
IGF1R -> PIK3CA_B_D/PIK3R1_2_3
Calcium cation -> CALM; PRKCA/PRKCB/PRKCG
CALM -> CAMK1/CAMK2/CAMK4
CAMK1/CAMK2/CAMK4 -> HRAS/KRAS/NRAS (indirect effect)
CDKN2A -/- MDM2
MDM2 -| TP53
TP53 => CDKN1A
CDKN1A -| the complex of CCND1 + CDK4/CDK6
the complex of CCND1 + CDK4/CDK6 phosphorylates RB1
RB1 -+- transcription factor E2F1/transcription factor E2F2/transcription factor E2F3
PTEN -/- Phosphatidylinositol-3,4,5-trisphosphate
D-myo-Inositol 1,4,5-trisphosphate -> PLCG1/PLCG2
CDKN2A -/- the complex of CCND1 + CDK4/CDK6
TP53 -/- CDKN1A; GADD45; BAX; BAK; DDB2; POLK
the complex of CCND1 + CDK4/CDK6 phosphorylates RB1

## Orthologs on the map
phosphatidylinositol-4,5-bisphosphate 3-kinase catalytic subunit alpha/beta/delta (PIK3CA_B_D, K00922) [EC 2.7.1.153]: human PIK3CA, PIK3CB, PIK3CD, PIK3CG
phosphatidylinositol-3,4,5-trisphosphate 3-phosphatase and dual-specificity protein phosphatase PTEN (PTEN, K01110) [EC 3.1.3.16, 3.1.3.48, 3.1.3.67]: human PTEN; budding yeast TEP1
phosphatidylinositol phospholipase C, gamma-1 (PLCG1, K01116) [EC 3.1.4.11]: human PLCG1
cyclin-dependent kinase 4 (CDK4, K02089) [EC 2.7.11.22]: human CDK4
cyclin-dependent kinase 6 (CDK6, K02091) [EC 2.7.11.22]: human CDK6
apoptosis regulator BAX (BAX, K02159): human BAX
calmodulin (CALM, K02183): human CALML6, CALML5, CALM1, CALM2, CALM3, CALML3, CALML4; budding yeast CMD1
phosphoinositide-3-kinase regulatory subunit alpha/beta/delta (PIK3R1_2_3, K02649): human P3R3URF-PIK3R3, PIK3R5, PIK3R1, PIK3R2, PIK3R3
classical protein kinase C alpha type (PRKCA, K02677) [EC 2.7.11.13]: human PRKCA, PRKCB, PRKCG; budding yeast PKC1
GTPase HRas (HRAS, K02833): human HRAS
son of sevenless (SOS, K03099): human SOS1, SOS2; budding yeast CDC25
DNA polymerase kappa (POLK, K03511) [EC 2.7.7.7]: human POLK
epidermal growth factor (EGF, K04357): human EGF
platelet-derived growth factor subunit A (PDGFA, K04359): human PDGFA, PDGFB
epidermal growth factor receptor (EGFR, ERBB1, K04361) [EC 2.7.10.1]: human EGFR
platelet-derived growth factor receptor alpha (PDGFRA, CD140A, K04363) [EC 2.7.10.1]: human PDGFRA
growth factor receptor-bound protein 2 (GRB2, K04364): human GRB2
B-Raf proto-oncogene serine/threonine-protein kinase (BRAF, K04365) [EC 2.7.11.1]: human BRAF
RAF proto-oncogene serine/threonine-protein kinase (RAF1, K04366) [EC 2.7.11.1]: human RAF1
mitogen-activated protein kinase kinase 1 (MAP2K1, MEK1, K04368) [EC 2.7.12.2]: human MAP2K1
mitogen-activated protein kinase kinase 2 (MAP2K2, MEK2, K04369) [EC 2.7.12.2]: human MAP2K2
mitogen-activated protein kinase 1/3 (ERK, MAPK1_3, K04371) [EC 2.7.11.24]: human MAPK1, MAPK3; budding yeast FUS3, KSS1
growth arrest and DNA-damage-inducible protein (GADD45, K04402): human GADD45G, GADD45A, GADD45B
tumor protein p53 (TP53, P53, K04451): human TP53
RAC serine/threonine-protein kinase (AKT, K04456) [EC 2.7.11.1]: human AKT3, AKT1, AKT2
G1/S-specific cyclin-D1 (CCND1, K04503): human CCND1
calcium/calmodulin-dependent protein kinase (CaM kinase) II (CAMK2, K04515) [EC 2.7.11.17]: human CAMK2A, CAMK2B, CAMK2D, CAMK2G
insulin-like growth factor 1 receptor (IGF1R, CD221, K05087) [EC 2.7.10.1]: human IGF1R
platelet-derived growth factor receptor beta (PDGFRB, CD140B, K05089) [EC 2.7.10.1]: human PDGFRB
insulin-like growth factor 1 (IGF1, K05459): human IGF1
phosphatidylinositol phospholipase C, gamma-2 (PLCG2, K05859) [EC 3.1.4.11]: human PLCG2
calcium/calmodulin-dependent protein kinase IV (CAMK4, K05869) [EC 2.7.11.17]: human CAMK4
SHC-transforming protein 1 (SHC1, K06279): human SHC2, SHC4, SHC3, SHC1
retinoblastoma-associated protein (RB1, K06618): human RB1
transcription factor E2F3 (K06620): human E2F1, E2F3
cyclin-dependent kinase inhibitor 2A (CDKN2A, P16, K06621): human CDKN2A
cyclin-dependent kinase inhibitor 1A (CDKN1A, P21, K06625): human CDKN1A
E3 ubiquitin-protein ligase Mdm2 (MDM2, K06643) [EC 2.3.2.27]: human MDM2
serine/threonine-protein kinase mTOR (MTOR, FRAP, K07203) [EC 2.7.11.1]: human MTOR; budding yeast TOR1, TOR2
GTPase KRas (KRAS, KRAS2, K07827): human KRAS; budding yeast RAS2, RAS1
GTPase NRas (NRAS, K07828): human NRAS
transforming growth factor, alpha (TGFA, K08774): human TGFA
calcium/calmodulin-dependent protein kinase I (CAMK1, K08794) [EC 2.7.11.17]: human CAMK1D, CAMK1G, CAMK1; budding yeast CMK1, CMK2
A-Raf proto-oncogene serine/threonine-protein kinase (ARAF, ARAF1, K08845) [EC 2.7.11.1]: human ARAF
transcription factor E2F2 (K09389): human E2F2
DNA damage-binding protein 2 (DDB2, K10140): human DDB2
Bcl-2 homologous antagonist/killer (BAK, BAK1, K14021): human BAK1
platelet-derived growth factor subunit B (PDGFB, K17386): human PDGFB
SHC-transforming protein 2 (SHC2, K17447): human SHC2
SHC-transforming protein 3 (SHC3, K17448): human SHC3
SHC-transforming protein 4 (SHC4, K17449): human SHC4
transcription factor E2F1 (K17454): human E2F1
classical protein kinase C beta type (PRKCB, K19662) [EC 2.7.11.13]: human PRKCB
classical protein kinase C gamma type (PRKCG, K19663) [EC 2.7.11.13]: human PRKCG

## Compounds
Calcium cation (C00076)
Diacylglycerol (C00165)
D-myo-Inositol 1,4,5-trisphosphate (C01245)
Phosphatidylinositol-3,4,5-trisphosphate (C05981)

## Network elements (human)
Amplified EGFR to RAS-ERK signaling pathway (N00006)
PDGF-overexpression to RAS-ERK signaling pathway (N00016)
Amplified PDGFR to RAS-ERK signaling pathway (N00018)
Amplified EGFR to PLCG-CAMK signaling pathway (N00027)
Amplified PDGFR to PLCG-CAMK signaling pathway (N00029)
Amplified EGFR to PI3K signaling pathway (N00035)
Amplified PDGFR to PI3K signaling pathway (N00040)
EGFR-overexpression to RAS-ERK signaling pathway (N00041)
EGFR-overexpression to PI3K signaling pathway (N00042)
Deleted PTEN to PI3K signaling pathway (N00051)
Mutation-inactivated PTEN to PI3K signaling pathway (N00052)
Deleted p14(ARF) to p21-cell cycle G1/S (N00067)
Amplified MDM2 to p21-cell cycle G1/S (N00068)
Deleted p16(INK4a) to p16-cell cycle G1/S (N00071)
Amplified CDK4 to cell cycle G1/S (N00072)
Loss of RB1 to cell cycle G1/S (N00074)
Mutation-inactivated TP53 to transcription (N00115)
Mutation-activated EGFR to RAS-ERK signaling pathway (N00513)
Mutation-activated EGFR to PI3K signaling pathway (N00514)

## Diseases
Glioma (H00042)

## Related pathways
MAPK signaling pathway (map04010)
ErbB signaling pathway (map04012)
Calcium signaling pathway (map04020)
Cytokine-cytokine receptor interaction (map04060)
Cell cycle (map04110)
p53 signaling pathway (map04115)
mTOR signaling pathway (map04150)

## References
Soni D et al. Genetics of glioblastoma multiforme: mitogenic signaling and cell cycle pathways converge. J Clin Neurosci 12:1-5 (2005) doi:10.1016/j.jocn.2004.04.001
Zhu Y and Parada LF. The molecular and genetic basis of neurological tumours. Nat Rev Cancer 2:616-26 (2002) doi:10.1038/nrc866
Holland EC. Gliomagenesis: genetic alterations and mouse models. Nat Rev Genet 2:120-9 (2001) doi:10.1038/35052535
Bansal K et al. Molecular biology of human gliomas. Technol Cancer Res Treat 5:185-94 (2006) doi:10.1177/153303460600500302
Tabuchi K (ed). [Gliomas: Research and therapy] (In Japanese) Springer-Verlag Tokyo (2006)
Kapoor GS and O'Rourke DM. Mitogenic signaling cascades in glial tumors. Neurosurgery 52:1425-34; discussion 1434-5 (2003) doi:10.1227/01.NEU.0000065135.28143.39
Hulleman E and Helin K. Molecular mechanisms in gliomagenesis. Adv Cancer Res 94:1-27 (2005) doi:10.1016/S0065-230X(05)94001-3
Schlessinger J. Cell signaling by receptor tyrosine kinases. Cell 103:211-25 (2000) doi:10.1016/S0092-8674(00)00114-8
Ng HK and Lam PY. The molecular genetics of central nervous system tumors. Pathology 30:196-202 (1998) PMID:9643506
Knobbe CB et al. Pten signaling in gliomas. Neuro-oncol 4:196-211 (2002) doi:10.1093/neuonc/4.3.196
PubMed ids linked to this entry: 11057895, 11253051, 12084351, 12154354, 12762887, 15639402, 16095998, 16700615, 9643506
